Organism: Wolinella succinogenes (strain ATCC 29543 / DSM 1740 / CCUG 13145 / JCM 31913 / LMG 7466 / NCTC 11488 / FDC 602W) (Vibrio succinogenes)

Sub-pathway: malonyl-CoA from acetyl-CoA
Step 1 of 1: Acetyl-coenzyme A carboxylase carboxyl transferase subunit alpha, gene accA (WS0628), UniProt Q7M9W3, EC 2.1.3.15
  N(6)-carboxybiotinyl-L-lysyl-[protein] + acetyl-CoA = N(6)-biotinyl-L-lysyl-[protein] + malonyl-CoA [RHEA:54728]
  Location: Cytoplasm
  Function: Component of the acetyl coenzyme A carboxylase (ACC) complex. First, biotin carboxylase catalyzes the carboxylation of biotin on its carrier protein (BCCP) and then the CO(2) group is transferred by the carboxyltransferase to acetyl-CoA to form malonyl-CoA.
  Evidence for the pathway: by sequence model
Step 1 of 1: Acetyl-coenzyme A carboxylase carboxyl transferase subunit beta, gene accD (WS0157), UniProt Q7MAM0, EC 2.1.3.15
  N(6)-carboxybiotinyl-L-lysyl-[protein] + acetyl-CoA = N(6)-biotinyl-L-lysyl-[protein] + malonyl-CoA [RHEA:54728]
  Cofactors: Zn(2+)
  Location: Cytoplasm
  Function: Component of the acetyl coenzyme A carboxylase (ACC) complex. Biotin carboxylase (BC) catalyzes the carboxylation of biotin on its carrier protein (BCCP) and then the CO(2) group is transferred by the transcarboxylase to acetyl-CoA to form malonyl-CoA.
  Evidence for the pathway: by sequence model

Pathway: malonyl-CoA biosynthesis (lipid metabolism) in Wolinella succinogenes (strain ATCC 29543 / DSM 1740 / CCUG 13145 / JCM 31913 / LMG 7466 / NCTC 11488 / FDC 602W) (Vibrio succinogenes).
